Methylglyoxal Metabolism in Escherichia coli O157:H7 str. EC4115
Subsystem of iECH74115_1262, a genome-scale metabolic model of Escherichia coli O157:H7 str. EC4115. It holds 9 reactions and 8 genes.

1. Aminoacetone:oxygen oxidoreductase(deaminating)(flavin-containing), EC 1.4.3.4, 1.4.3.21, 1.4.3.6
   Aminoacetone + H2O + O2 → Hydrogen peroxide + Methylglyoxal + Ammonium  (cytosol)

2. Aldose reductase (methylglyoxal), EC 1.1.1.-
   H+ + Methylglyoxal + NADPH → Acetol cytosol + NADP+  (cytosol)
   Genes: dkgA [ECH74115_4323] or dkgB [ECH74115_0220] or ECH74115_2505 or ECH74115_4313

3. Glyoxalase III, EC 4.2.1.130
   H2O + Methylglyoxal → H+ + D-Lactate  (cytosol)

4. D-Lactaldehyde:NAD+ 1-oxidoreductase, EC 1.1.1.79, 1.1.1.78
   H+ + Methylglyoxal + NADH → D-Lactaldehyde + NAD+  (cytosol)
   Genes: gldA [ECH74115_5406]

5. Lacaldehyde reductase (R-propane-1,2-diol forming), EC 1.1.1.77
   H+ + D-Lactaldehyde + NADH ⇌ (R)-Propane-1,2-diol + NAD+  (cytosol)

6. L-Lactaldehyde:NADP+ 1-oxidoreductase, EC 1.1.1.283, 1.2.1.49
   H+ + Methylglyoxal + NADPH → L-Lactaldehyde + NADP+  (cytosol)

7. Lactoylglutathione lyase, EC 4.4.1.5
   Reduced glutathione + Methylglyoxal → (R)-S-Lactoylglutathione  (cytosol)
   Genes: gloA [ECH74115_2363]

8. Hydroxyacylglutathione hydrolase, EC 3.1.2.6
   H2O + (R)-S-Lactoylglutathione → Reduced glutathione + H+ + D-Lactate  (cytosol)
   Genes: gloB [ECH74115_0224]

9. Methylglyoxal synthase, EC 4.2.3.3
   Dihydroxyacetone phosphate → Methylglyoxal + Phosphate  (cytosol)
   Genes: mgsA [ECH74115_1127]

Genes: dkgA, dkgB, ECH74115_2505, ECH74115_4313, gloB, gldA, gloA, mgsA